Candidate Homo sapiens genes, from OCR of the figure and alias matching: PDCD1, RPL17, SNCA, SPATA2, CD274, CTLA4, TRA, TRB, TRD, TRG, HLA-C

Caption: Mechanisms of action of selected immune checkpoint inhibitors, according to [389], including pembrolizumab, durvalumab, and ipilimumab, where Tprog cell—progenitor-like exhausted T cell. T-cell activation requires two separate signals: the first involves the T-cell receptor (TCR) recognizing antigen–MHC (major histocompatibility complex) complexes, while the second comes from the interaction of co-stimulatory molecules with their respective receptors on the T-cell surface. In the tumor microenvironment (TME), however, co-inhibitory signals become upregulated, hindering T-cell activation by engaging with their corresponding receptors (such as PD-1/CD279 with PD-L1/CD274, CTLA-4 with B7-1/CD80 and B7-2/CD86). Blocking the CTLA-4 and PD-1/PD-L1 pathways enhances immune responses in different ways. Inhibiting CTLA-4 boosts the activation and expansion of diverse T-cell populations while decreasing the suppressive effects of regulatory T cells. Blocking the PD-1 pathway reactivates dormant T cells that target tumors. Using both blockades together may produce a stronger and more sustained immune attack against cancer; pembrolizumab, durvalumab, and ipilimumab can partially reactivate T cells by blocking these inhibitory pathways
Paper: Comparative Mechanistic Insights and Therapeutic Potential of Pembrolizumab, Durvalumab, and Ipilimumab as Immune Checkpoint Inhibitors in the Targeted Management of Oral and Head and Neck Squamous Cell Carcinoma. Piotr Kawczak, et al. Cancers (Basel). 2025 Sep;17(17). PMC12427388, F2
Pathway figure: Action of selected immune checkpoint inhibitors, according to [389], including pembrolizumab, durvalumab, and ipilimumab, where Tprog cell—progenitor-like exhausted T cell
